(3-ethyl-2-methyl-quinolin-6-yl)-(4-methoxycyclohexyl)methanone methanesulfonate
organism not stated, Comparative Toxicogenomics Database, MeSH C502015

Interactions in context:
- (3-ethyl-2-methyl-quinolin-6-yl)-(4-methoxycyclohexyl)methanone methanesulfonate binds to and results in decreased activity of GRM1 protein (PMID 16564428, 19357321)
